Pathway figure: Accessory molecules for Toll-like receptors and their function
Paper: Accessory molecules for Toll-like receptors and their function. Clarissa C. Lee, et al. Nat Rev Immunol. ;12(3):168-179. PMC3677579, F2
Automatic matches of the figure's words to Homo sapiens gene names (unchecked): TLR1, TLR2, TLR4, UNC93B1, TLR9, TLR7, TLR3

Caption: The ER luminal chaperones gp96 and PRAT4A are responsible for proper folding and function of TLR1, TLR2, TLR4, TLR7 and TLR9, but not TLR3. The ER membrane protein UNC93B1 is required for translocation of endosomal TLR7 and TLR9 to endolysosomes, where these TLRs are cleaved by cathepsins and asparagine endopeptidase (AEP). The cleaved TLRs bind ligand (DNA or RNA) triggering recruitment of signaling components leading to NF-κB-dependent proinflammatory cytokine production. The adaptor protein 3 (AP3) mediates translocation of TLR9 to LAMP2+ lysosome or lysosome-related organelles (LRO), where the IRF7 signaling pathway is initiated leading to the expression of type I interferon genes.
